Network: Benzo[a]pyrenre to CYP-mediated metabolism
KEGG network element N01401, Homo sapiens
Type: Env factor

## Definition
B[a]P -- (CYP1A1,CYP1B1) >> EH >> AKR -> C22355 -> Semiquinone -> Superoxide

## Steps
1) B[a]P (Benzo[a]pyrene) is converted or moved to C22355 (Benzo[a]pyrene-7, 8-diol) by (CYP1A1,CYP1B1), then EH (EPHX1, EPHX2, EPHX4, EPHX3), then AKR (AKR1A1, AKR1C4, AKR1C1, AKR1C2, AKR1C3).
2) C22355 leads to Semiquinone.
3) Semiquinone leads to Superoxide.

## Perturbants
- C07535 (B[a]P)  Benzo[a]pyrene

## Metabolites
- Benzo[a]pyrene-7,8-diol (C22355)
- Semiquinone (C05309)
- Superoxide (C00704)

## Genes
- CYP1A1; cytochrome P450 family 1 subfamily A member 1 (GeneID 1543)
- CYP1B1; cytochrome P450 family 1 subfamily B member 1 (GeneID 1545)
- EPHX1; epoxide hydrolase 1 (GeneID 2052)
- EPHX2; epoxide hydrolase 2 (GeneID 2053)
- EPHX4; epoxide hydrolase 4 (GeneID 253152)
- EPHX3; epoxide hydrolase 3 (GeneID 79852)
- AKR1A1; aldo-keto reductase family 1 member A1 (GeneID 10327)
- AKR1C4; aldo-keto reductase family 1 member C4 (GeneID 1109)
- AKR1C1; aldo-keto reductase family 1 member C1 (GeneID 1645)
- AKR1C2; aldo-keto reductase family 1 member C2 (GeneID 1646)
- AKR1C3; aldo-keto reductase family 1 member C3 (GeneID 8644)

## Network maps
- CYP-mediated ROS formation (cancer) (nt06251)

## Pathways
- Chemical carcinogenesis - reactive oxygen species (hsa05208)

## Diseases
- Non-small cell lung cancer (H00014)
- Small cell lung cancer (H00013)
- Breast cancer (H00031)

## References
- Penning TM. Human aldo-keto reductases and the metabolic activation of polycyclic aromatic hydrocarbons. Chem Res Toxicol 27:1901-17 (2014) doi:10.1021/tx500298n
- Shultz CA et al. Specificity of human aldo-keto reductases, NAD(P)H:quinone oxidoreductase, and carbonyl reductases to redox-cycle polycyclic aromatic hydrocarbon diones and 4-hydroxyequilenin-o-quinone. Chem Res Toxicol 24:2153-66 (2011) doi:10.1021/tx200294c
- Xue W and Warshawsky D. Metabolic activation of polycyclic and heterocyclic aromatic hydrocarbons and DNA damage: a review. Toxicol Appl Pharmacol 206:73-93 (2005) doi:10.1016/j.taap.2004.11.006
- Burczynski ME and Penning TM. Genotoxic polycyclic aromatic hydrocarbon ortho-quinones generated by aldo-keto reductases induce CYP1A1 via nuclear translocation of the aryl hydrocarbon receptor. Cancer Res 60:908-15 (2000)
- Gao M et al. Benzo(a)pyrene affects proliferation with reference to metabolic genes and ROS/HIF-1alpha/HO-1 signaling in A549 and MCF-7 cancer cells. Drug Chem Toxicol 1-9 (2020) doi:10.1080/01480545.2020.1774602
